Relations of Homo sapiens MMP7 in Comparative Toxicogenomics Database, through Pathway Commons
Pathway Commons computed the links between genes from records about chemicals. Many just mean that two genes share a chemical or a treatment in the cited papers.

MMP7 has its expression controlled by AGT; CREB1 [PMID 25847246]; CTNNB1 [PMID 23333577]; MALAT1 [PMID 24244343]; PRDX4 [PMID 20446767]; TNF [PMID 30096344].
MMP7 has its state changed by ADCYAP1 [PMID 16009159, 19926922]; ADCYAP1R1 [PMID 16009159, 19926922]; ADIPOQ [PMID 16009159, 19081562]; AKR1C3 [PMID 16009159, 19010312, 20036328]; AKR1C4 [PMID 16009159, 21570127]; BMP15 [PMID 16009159, 22366471]; BMP2 [PMID 16009159, 20639315, 23313114]; CGA [PMID 16009159, 19501113, 20378682, 20926582, 22451503]; CGB3 [PMID 8263139, 16009159, 16085667, 18191855, 18832102, 19368227 and 13 more]; CGB5 [PMID 8263139, 16009159, 16085667, 18191855, 18832102, 19368227 and 13 more]; CGB8 [PMID 8263139, 16009159, 16085667, 18191855, 18832102, 19368227 and 13 more]; COMT [PMID 15288375, 16009159]; CRH [PMID 16009159, 17170093]; CX3CL1 [PMID 16009159, 18292196]; CYP11A1 [PMID 11502818, 15819722, 16009159]; CYP19A1 [PMID 9435150, 16009159, 16024248, 16030167, 16054388, 16569475 and 4 more]; CYP1A1 [PMID 16009159, 31374317]; CYP2C19 [PMID 9714305, 16009159, 30204913, 30500380]; CYP3A4 [PMID 30204913, 30500380]; EDN1; ESR1 [PMID 16009159, 16061840]; ESRRA [PMID 16009159, 20351196]; F2 [PMID 16009159, 22207716]; F2R [PMID 16009159, 22207716]; F2RL3 [PMID 16009159, 22207716].
MMP7 has its state changed by FGF8 [PMID 16009159]; FGF9 [PMID 16009159, 22798350, 22872763]; FSHB [PMID 8263139, 16009159, 17028438, 17099214, 17656051, 18325989 and 23 more]; GCLC [PMID 18556457, 30572105]; GDF9 [PMID 16009159, 22366471]; GNRH1 [PMID 16009159, 19261682]; GSTA1 [PMID 16009159, 23650189]; GSTA3 [PMID 16009159, 18426392, 23650189]; HSD17B1 [PMID 16009159, 16054388, 18855374]; HSD17B12 [PMID 16009159, 16166196, 17280614, 17641292]; HSD17B2 [PMID 16009159, 16054388]; HSD17B4 [PMID 16009159, 16054388]; HSD17B7 [PMID 16009159, 16054388]; HSD3B1 [PMID 16009159, 16054388]; IGF1 [PMID 16009159, 17656051, 19081562, 21239528, 21315524, 21885231 and 4 more]; IGF2 [PMID 16009159, 24055520]; LEP [PMID 16009159, 19849856]; LEPR [PMID 16009159, 19849856]; LHB [PMID 8263139, 16009159, 16740971, 17154301, 19394185, 19617652 and 9 more]; MPO [PMID 26262998, 30204913]; NAMPT [PMID 16009159, 23315983]; NOG [PMID 16009159, 20639315]; NR5A1 [PMID 16009159, 20045459]; PAEP [PMID 15852231, 16009159]; PAPPA [PMID 16009159, 20130263].
MMP7 has its state changed by POMC [PMID 16009159, 19489000, 21332028]; PRL [PMID 2943108, 12650681, 16009159]; RAD50 [PMID 16009159, 21520325]; SLC39A8 [PMID 18556457, 30572105]; SMAD2 [PMID 16009159]; SMAD3 [PMID 16009159]; SMOX [PMID 23707493, 30204913]; SP1 [PMID 18556457, 30572105]; SULT1E1 [PMID 16009159]; TGFB1 [PMID 16009159, 18511507, 18635743]; TNF [PMID 16009159, 16030167, 16891052, 19092986]; VIP [PMID 16009159, 19926922].
MMP7 is affected by (-)-epigallocatechin 3-gallate [PMID 17928719]; (1->3)-beta-D-glucan [PMID 11739494]; 17alpha-ethynylestradiol [PMID 12655037, 15576828, 15834898, 16551644, 17557909, 18936297]; 17beta-estradiol [PMID 16009159, 20660070]; 17beta-hydroxy-5alpha-androstan-3-one [PMID 8798622]; 2,2',4,4',5,5'-hexachlorobiphenyl [PMID 23146750]; 2,3,7,8-tetrachlorodibenzodioxine [PMID 16009159]; 4,4'-sulfonyldiphenol [PMID 31601247]; Aluminum [PMID 32437896]; Arsenic Trioxide [PMID 19128835, 26966376, 28901456]; Diallyl sulfide [PMID 21695758]; L-ascorbic acid [PMID 17639512]; N-acetyl-L-cysteine [PMID 17928719]; Nicotine [PMID 20061081, 25847246]; Pachymic acid [PMID 28578904]; Resveratrol [PMID 23452621, 24244343]; Shikonin [PMID 37268198]; Tanshinone I [PMID 15849732]; acrolein [PMID 30204913]; aflatoxin B1 [PMID 20106945]; all-trans-retinoic acid [PMID 16249480, 17928719]; andrographolide [PMID 19426720, 35917943]; antimonite [PMID 17400267]; aristolochic acid A [PMID 33212167]; arsenite(3-) [PMID 17400267].
MMP7 is affected by benzo[a]pyrene [PMID 20106945, 32234424, 35870112]; benzyl isothiocyanate [PMID 17928719]; bisphenol A [PMID 29718440]; cadmium dichloride [PMID 30572105, 32512071]; calcitriol [PMID 26485663]; cannabidiol [PMID 31250491]; cannabinoid [PMID 31250491]; cisplatin [PMID 27392435]; clozapine [PMID 17346280]; crocidolite asbestos [PMID 33581214]; curcumin [PMID 17928719, 23452621]; cyclosporin A [PMID 20106945]; deguelin [PMID 25322282]; delta-tocotrienol [PMID 21453743]; dexamethasone [PMID 25047013]; diallyl disulfide [PMID 21695758]; diallyl trisulfide [PMID 21695758]; dioxygen [PMID 23452621]; endosulfan [PMID 22677888]; ergosta-4,6,8(14),22-tetraen-3-one [PMID 28578904]; fenofibrate [PMID 25545733]; ferric oxide [PMID 24885771]; gallic acid [PMID 17928719, 22387266]; garcinol [PMID 16052481]; genistein [PMID 23452621].
MMP7 is affected by isoorientin [PMID 34019859]; lipopolysaccharide [PMID 11739494, 21540303, 23724058, 35953652]; lithium chloride [PMID 24244343]; losartan [PMID 28578904]; mangiferin [PMID 23707762]; methotrexate [PMID 21678067]; mibolerone [PMID 8798622]; mifepristone [PMID 17584828]; nitroglycerin [PMID 12084592]; nobiletin [PMID 15725655]; paracetamol [PMID 29067470]; perfluorooctanoic acid [PMID 32916415]; permethrin [PMID 37047231]; phenethyl isothiocyanate [PMID 23724058]; phorbol 13-acetate 12-myristate [PMID 8798622]; pioglitazone [PMID 30031879]; progesterone [PMID 16009159, 20660070]; propofol [PMID 35953652]; quercetin [PMID 15725655, 17639512, 23645742]; salicylates [PMID 15725655]; silicon dioxide [PMID 23806026, 25895662]; silver molecular entity [PMID 30096344]; sodium arsenite [PMID 28595984, 34032870, 37682722]; streptozocin; sulindac sulfone [PMID 15725655].
MMP7 is affected by thymoquinone [PMID 32112862]; titanium dioxide [PMID 19695317, 23557971, 30012374]; tyrphostin AG 1478 [PMID 17400267]; valproic acid [PMID 19949822]; zinc dichloride [PMID 21540303].